Mitochondrial pathway: Q-linked reactions, other
Species: Mus musculus
Database: MitoCarta3.0 (Rath et al. 2021, PMID:33174596)
Parent terms: is a Electron carriers

Members (11):
- Etfb (electron transferring flavoprotein, beta polypeptide): (matrix)
- Gpd2 (glycerol phosphate dehydrogenase 2, mitochondrial): (inner membrane)
- Dhodh (dihydroorotate dehydrogenase): (inner membrane)
- Etfdh (electron transferring flavoprotein, dehydrogenase): (inner membrane)
- Chdh (choline dehydrogenase): (inner membrane)
- Sqor (sulfide quinone oxidoreductase): (inner membrane)
- Etfa (electron transferring flavoprotein, alpha polypeptide): (matrix)
- Prodh (proline dehydrogenase): (inner membrane)
- Prodh2 (proline dehydrogenase (oxidase) 2): (inner membrane)
- Etfrf1 (electron transfer flavoprotein regulatory factor 1): (matrix)
- Etfbkmt (electron transfer flavoprotein beta subunit lysine methyltransferase): (matrix)
